Text mining of the figure suggests these Homo sapiens genes: CYBB, SOD3, DCSTAMP, MAP1LC3A

Caption: Major steps in phagocytosis and autophagy. The proper induction (A and B), cargo targeting (C), maturation (D and E), and completion of lysosomal clearance (F) are all important for both phagocytosis and autophagy. For phagocytosis, the recognition of danger signals from dead cells or microbial pathogens stimulates phagocyte migration. A number of different receptors are involved in capturing and internalizing bacterial, apoptotic, or particulate cargoes through a process enhanced by Atg proteins and dependent on a proper local redox environment maintained by EC-SOD. Once the phagocytic cargo is inside the phagosome, concentrated production of ROS or degradative enzymes are stimulated, depending on the ingested contents. Similarly, either general or localized insults within cells serve to trigger the membrane deposition of Atg 5—Atg 12 and of LC3 (through Beclin 1–dependent or independent mechanisms), which are essential for the extension of autophagic membranes. Whereas nonselective sequestration of cytoplasm is induced by starvation, damaged and potentially harmful cargoes need to be appropriately targeted to LC3-bound membranes. Autophagy is also induced by phagosome-derived signals to sequester pathogens that escape or damage the phagosome membrane. In turn, induction of the autophagic pathway serves to further promote phagosome–lysosomal fusion. Thus, these two complementary systems cooperate in removing exogenous and endogenous danger signals to limit proinflammatory, carcinogenic, and prodeath stimuli. For both phagocytic and autophagic pathways, inefficient lysosomal fusion or digestion can contribute to many classes of disease (red-shaded boxes). Accumulation of undigested lysosomal cargo is seen in aging and in chronic granulomatous disease (CGD), neurodegenerative diseases, and many other diseases or disorders. Inefficient utilization of digested products for energy production or in the regeneration of mitochondria and other essential cellular structures may also contribute to cell death and neurodegeneration.
Paper: It’s a Cell-Eat-Cell World. Elizabeth A. Oczypok, et al. Am J Pathol. 2013 Mar;182(3):612-622. PMC3589073, F2
Pathway figure: Major steps in phagocytosis and autophagy
